2-Oxepanone (cpd01294) in ModelSEED biochemistry

formula C6H10O2, charge 0, mass 114.0; SMILES O=C1CCCCCO1; InChIKey PAPBSGBWRJIAAV-UHFFFAOYSA-N

Synonyms: 1,6-hexanolide; 1-Oxa-2-oxocycloheptane; 1-oxa-2-oxocycloheptane; 2-oxacycloheptanone; 2-oxohexamethylene oxide; 6-Hexanolide; 6-hexanolactone; 6-hexanolide

KEGG C01880; MetaCyc CPD-101; ChEBI 17915

Formed in:
- NADPH + O2 + H+ + Cyclohexanone => H2O + NADP + 2-Oxepanone (rxn01598, EC 1.14.13.22)
Consumed in:
- H2O + 2-Oxepanone <=> 2 H+ + Hexan-1-ol-6-oate (rxn02662)
- H2O + 2-Oxepanone => H+ + 6-Hydroxyhexanoate (rxn02663, EC 3.1.1.-, 3.1.1.17)
- 2-Oxepanone => 6-Oxohexanoate (rxn02664)